Compound: Fluvastatin
KEGG compound C07014

Properties
- Formula: C24H26FNO4
- Exact mass: 411.1846
- Mol weight: 411.46

Pathways
- Bile secretion (map04976)

Comment
- Same as: D07983

Cross-references
- CAS: 93957-54-1
- PubChem: 9227
- ChEBI: 38561
- J-GLOBAL: J360.319I
